Possible mechanisms of Torso-like function from the prothoracic gland
Torso-Like Is a Component of the Hemolymph and Regulates the Insulin Signaling Pathway in Drosophila. Michelle A. Henstridge, et al. Genetics. 2018 Apr;208(4):1523-1533. PMC5887146, F6

Possible mechanisms of Torso-like function from the prothoracic gland. (A) Tsl is secreted from the PG into circulation where it acts in conjunction with InR in all tissues to modulate insulin signaling. (B and C) Tsl influences the activity of the dILPs in the IPCs, which in turn regulate systemic insulin signaling. In this model, Tsl could act on either (B) the fat body (FB), which is responsible for producing and releasing important regulators of dILP secretion (R, brown oval) such as CCHamide-2, Unpaired-2, Growth-blocking peptides 1 and 2 and Stunted, or (C) the IPCs to directly control dILP activity.

Automatic matches of the figure's words to Drosophila melanogaster gene names (unchecked): tsl, fb, pg, InR
